7,8-dihydroneopterin triphosphate biosynthesis in Rickettsia felis (strain ATCC VR-1525 / URRWXCal2) (Rickettsia azadi)

Class: Cofactor biosynthesis

Sub-pathway: 7,8-dihydroneopterin triphosphate from GTP
Step 1 of 1: GTP cyclohydrolase 1, gene folE (RF_0599), UniProt Q4ULX3, EC 3.5.4.16
  GTP + H2O = 7,8-dihydroneopterin 3'-triphosphate + formate + H(+) [RHEA:17473]
  Evidence for the pathway: by sequence model
